DUMP biosynthesis in Murid herpesvirus 1 (strain Smith) (MuHV-1) (Mouse cytomegalovirus)

Class: Pyrimidine metabolism

Sub-pathway: dUMP from dCTP (dUTP route)
Step 2 of 2: Deoxyuridine 5'-triphosphate nucleotidohydrolase, gene DUT (UL72), UniProt Q69151, EC 3.6.1.23
  dUTP + H2O = dUMP + diphosphate + H(+) [RHEA:10248]
  Cofactors: Mg(2+)
